Isothiocyanates
Rattus, Comparative Toxicogenomics Database, MeSH D017879

Isothiocyanates results in increased expression of protein:
- GCLC, GSTA1, GSTA2, GSTA3, NQO1 (PMID 15570060)
